CHD1L (chromodomain helicase DNA binding protein 1-like)
Signalling relations curated in SPIKE. Organism: Homo sapiens.

- Upstream: PARP1 activates (+) CHD1L [Gottschalk 2009, PMID 19666485]
- Interacts with: UBE2O (Y2H) [PMID 19549727]